RHEA:32375: limonene-1,2-diol + NAD(+) = 1-hydroxylimonen-2-one + NADH + H(+)

Left side:
- limonene-1,2-diol: CHEBI:17219; formula C10H18O2, charge 0; SMILES C=C(C)C1CCC(C)(O)C(O)C1
- NAD(+) [NAD(1−)]: CHEBI:57540; formula C21H26N7O14P2, charge -1; SMILES NC(=O)c1ccc[n+]([C@@H]2O[C@H](COP(=O)([O-])OP(=O)([O-])OC[C@H]3O[C@@H](n4cnc5c(N)ncnc54)[C@H](O)[C@@H]3O)[C@@H](O)[C@H]2O)c1
Right side:
- 1-hydroxylimonen-2-one: CHEBI:50246; formula C10H16O2, charge 0; SMILES C=C(C)C1CCC(C)(O)C(=O)C1
- NADH [NADH(2−)]: CHEBI:57945; formula C21H27N7O14P2, charge -2; SMILES NC(=O)C1=CN([C@@H]2O[C@H](COP(=O)([O-])OP(=O)([O-])OC[C@H]3O[C@@H](n4cnc5c(N)ncnc54)[C@H](O)[C@@H]3O)[C@@H](O)[C@H]2O)C=CC1
- H(+) [hydron]: CHEBI:15378; formula H, charge 1; SMILES [H+]
Reaction SMILES (left to right): C=C(C)C1CCC(C)(O)C(O)C1.NC(=O)C1=CC=C[N+]([C@@H]2O[C@H](COP(=O)([O-])OP(=O)([O-])OC[C@H]3O[C@@H](N4C=NC5=C4N=CN=C5N)[C@H](O)[C@@H]3O)[C@@H](O)[C@H]2O)=C1>>C=C(C)C1CCC(C)(O)C(=O)C1.NC(=O)C1=CN([C@@H]2O[C@H](COP(=O)([O-])OP(=O)([O-])OC[C@H]3O[C@@H](N4C=NC5=C4N=CN=C5N)[C@H](O)[C@@H]3O)[C@@H](O)[C@H]2O)C=CC1.[H+]
Status: approved, chemically balanced.
General form of 2 reaction(s):
- (1R,2R,4S)-limonene-1,2-diol + NAD(+) = (1R,4S)-1-hydroxylimonen-2-one + NADH + H(+) (RHEA:32379)
- (1S,2S,4R)-limonene-1,2-diol + NAD(+) = (1S,4R)-1-hydroxylimonen-2-one + NADH + H(+) (RHEA:32383)

Literature: PMID:10224006
